Kinetic measurements of one enzymatic reaction
Lactobacillus amylovorus: alpha-amylase (EC 3.2.1.1).
  forward direction; rate law Michaelis-Menten; pH 5, 63 °C; concentration(unknown compound) 1e+04 M s^-1, kcat 1.4e+07 s^-1, kcat/Km(4,6-O-Benzylidene-4-nitrophenyl-alpha-D-maltoheptaoside) 7.7e+07 l g^-1 s^-1, Km(4,6-O-Benzylidene-4-nitrophenyl-alpha-D-maltoheptaoside) 0.00019 ± 2e-05 M, concentration(4,6-O-Benzylidene-4-nitrophenyl-alpha-D-maltoheptaoside) 8e-06 to 0.008 M
Lactobacillus plantarum: alpha-amylase (EC 3.2.1.1), O06915. Source: Starch-binding domain affects catalysis in two Lactobacillus alpha-amylases (PMID 15640201).
  forward direction; rate law Michaelis-Menten; pH 5, 63 °C; kcat/Km(4,6-O-Benzylidene-4-nitrophenyl-alpha-D-maltoheptaoside) 5.4e+07 l g^-1 s^-1, concentration(unknown compound) 1e+04 M s^-1, concentration(4,6-O-Benzylidene-4-nitrophenyl-alpha-D-maltoheptaoside) 8e-06 to 0.008 M, Km(4,6-O-Benzylidene-4-nitrophenyl-alpha-D-maltoheptaoside) 0.00022 ± 2e-05 M, kcat 1.2e+07 s^-1
Vigna angularis: alpha-amylase (EC 3.2.1.1), Q7X9T1. Source: Purification, characteriziation, and sequence analysis of two alpha-amylase isoforms from azuki bean, Vignia angularis, showing different affinity towards beta-cyclodextrin sepharose (PMID 12834286).
  forward direction; tissue cotyledon; rate law Michaelis-Menten; pH 5.3, 37 °C; kcat/Km(4,6-O-Benzylidene-4-nitrophenyl-alpha-D-maltoheptaoside) 2.83e+05 M^-1 s^-1, concentration(4,6-O-Benzylidene-4-nitrophenyl-alpha-D-maltoheptaoside) 0.00015 to 0.001 M, Km(4,6-O-Benzylidene-4-nitrophenyl-alpha-D-maltoheptaoside) 0.00022 ± 3e-05 M, kcat 62.4 ± 1.7 s^-1, concentration(unknown compound) 1e-08 M
  forward direction; tissue cotyledon; rate law Michaelis-Menten; pH 5.2, 37 °C; concentration(unknown compound) 1e-08 M, kcat/Km(4,6-O-Benzylidene-4-nitrophenyl-alpha-D-maltoheptaoside) 2.31e+05 M^-1 s^-1, kcat 85.3 ± 0.9 s^-1, Km(4,6-O-Benzylidene-4-nitrophenyl-alpha-D-maltoheptaoside) 0.00037 ± 2e-05 M, concentration(4,6-O-Benzylidene-4-nitrophenyl-alpha-D-maltoheptaoside) 0.00015 to 0.001 M

Reaction: H2O + 4,6-O-Benzylidene-4-nitrophenyl-alpha-D-maltoheptaoside <-> p-Nitrophenol + 4,6-O-Benzylidene-alpha-D-maltoheptaoside (SABIO-RK)
MetaNetX Reaction: MNXR133751